CHD3, CHD4, CHD5 subfamily

Organism: Homo sapiens
Source: Reactome R-HSA-9943965

Part of: CHD chromatin remodelers
Sub-pathways:
- ChAHP complex assembly
- NuRD complex assembly

Subfamily II contains the best characterized CHD proteins, CHD3, CHD4 and CHD5. Although these enzymes are capable of hydrolyzing ATP in monomeric form to facilitate chromatin rearrangements, they are best characterized as part of larger macromolecular complexes such as NuRD and ChAPH (Low et al, 2016; Zhong et al, 2020; reviewed in Alendar and Berns, 2021; Reid et al, 2023; Reid et al, 2024)
References, PMID: 34725129, 35798615, 39221830, 27235397, 32251276

Members (sub-pathways included) (69): ADNP, ADNP2, CBX1, CBX3, CDK2AP1, CDK2AP2, CHD3, CHD4, CHD5, FBP1, G6PC1, GATAD2A, GATAD2B, H2AB1, H2AC14, H2AC18, H2AC20, H2AC4, H2AC6, H2AC7, H2AJ, H2AX, H2AZ2, H2BC1, H2BC11, H2BC12, H2BC12L, H2BC13, H2BC14, H2BC15, H2BC17, H2BC21, H2BC26, H2BC3, H2BC4, H2BC5, H2BC9, H3-3A, H3C1, H3C15, H4C1, HDAC1, HDAC2, IKZF1, IKZF2, IKZF3, MBD2, MBD3, MBD3L1, MBD3L2, MTA1, MTA2, MTA3, NR2C2, NR2F2, PCK1, PHF6, PWWP2A, PWWP2B, RBBP4, RBBP7, SUMO1, TCF19, UBE2I, ZMYND8, ZNF532, ZNF592, ZNF687, ZNF827